aliphatic glucosinolate S-oxygenase
Rhea reaction RHEA:42208

Enzyme classification: EC 1.14.13.237, aliphatic glucosinolate S-oxygenase
Equation: a (Z)-omega-(methylsulfanyl)-N-sulfo-alkylhydroximate S-glucoside + NADPH + O2 + H(+) = a (Z)-omega-(methylsulfinyl)-alkyl-glucosinolate + NADP(+) + H2O
Left side:
- a (Z)-omega-(methylsulfanyl)-N-sulfo-alkylhydroximate S-glucoside: POLYMER:13194; formula C10H18NO9S3(CH2)n, charge (-1)(0)n; polymer of CHEBI:136434
- NADPH [NADPH(4−)]: CHEBI:57783; formula C21H26N7O17P3, charge -4; SMILES NC(=O)C1=CN([C@@H]2O[C@H](COP(=O)([O-])OP(=O)([O-])OC[C@H]3O[C@@H](n4cnc5c(N)ncnc54)[C@H](OP(=O)([O-])[O-])[C@@H]3O)[C@@H](O)[C@H]2O)C=CC1
- O2 [dioxygen]: CHEBI:15379; formula O2, charge 0; SMILES O=O
- H(+) [hydron]: CHEBI:15378; formula H, charge 1; SMILES [H+]
Right side:
- a (Z)-omega-(methylsulfinyl)-alkyl-glucosinolate: POLYMER:13195; formula C10H18NO10S3(CH2)n, charge (-1)(0)n; polymer of CHEBI:136435
- NADP(+) [NADP(3−)]: CHEBI:58349; formula C21H25N7O17P3, charge -3; SMILES NC(=O)c1ccc[n+]([C@@H]2O[C@H](COP(=O)([O-])OP(=O)([O-])OC[C@H]3O[C@@H](n4cnc5c(N)ncnc54)[C@H](OP(=O)([O-])[O-])[C@@H]3O)[C@@H](O)[C@H]2O)c1
- H2O [water]: CHEBI:15377; formula H2O, charge 0; SMILES O
Status: approved, chemically balanced.
Cross-references: MetaCyc RXN-18213; KEGG R11804

Enzymes curated in Swiss-Prot (5 proteins, 1 organisms):
- Arabidopsis thaliana (Mouse-ear cress): FMOGS-OX5, Flavin-containing monooxygenase FMO GS-OX5 (A8MRX0; experimental; PMID:18799661); FMOGS-OX4, Flavin-containing monooxygenase FMO GS-OX4 (Q93Y23; experimental; PMID:18799661); FMOGS-OX2, Flavin-containing monooxygenase FMO GS-OX2 (Q94K43; experimental; PMID:18799661); FMOGS-OX1, Flavin-containing monooxygenase FMO GS-OX1 (Q9SS04; experimental; PMID:17461789); FMOGS-OX3, Flavin-containing monooxygenase FMO GS-OX3 (Q9SXE1; experimental; PMID:18799661)

Literature: PMID:17461789, PMID:18799661
